# very long chain acyl-CoA dehydrogenase
KEGG ortholog K09479
Symbol: ACADVL
EC: 1.3.8.9

## Reactions catalysed
Palmitoyl-CoA + FAD <=> trans-Hexadec-2-enoyl-CoA + FADH2 (R01279)
Tetradecanoyl-CoA + FAD <=> trans-Tetradec-2-enoyl-CoA + FADH2 (R03990)

## Pathways
Fatty acid degradation (map00071)
Metabolic pathways (map01100)
Fatty acid metabolism (map01212)
Alcoholic liver disease (map04936)

## Modules
beta-Oxidation (M00087)

## Diseases
VLCAD deficiency (H00392)
Disorders of mitochondrial fatty-acid oxidation (H00525)

## Functional classification
Enzymes > 1. Oxidoreductases > 1.3  Acting on the CH-CH group of donors > 1.3.8  With a flavin as acceptor > 1.3.8.9  very-long-chain acyl-CoA dehydrogenase

## Genes in model organisms
Homo sapiens (human): ACADVL
Mus musculus (house mouse): Acadvl
Drosophila melanogaster (fruit fly): Acadvl
Caenorhabditis elegans (nematode): acdh-12
Rattus norvegicus (rat): Acadvl
Danio rerio (zebrafish): acadvl

## Cross-references
GO: 0017099

## References
Izai K et al. Novel fatty acid beta-oxidation enzymes in rat liver mitochondria. I. Purification and properties of very-long-chain acyl-coenzyme A dehydrogenase. J Biol Chem 267:1027-33 (1992) PMID:1730632
Aoyama T et al. Purification of human very-long-chain acyl-coenzyme A dehydrogenase and characterization of its deficiency in seven patients. J Clin Invest 95:2465-73 (1995) PMID:7769092
